# mtnU

Organism: Bacillus subtilis 168
Source: DBTBS 4.1

Genes
Genes Synonyms Direction Genome position Function COG ID
ykrU mtnU - 1424075..1424854

 

Operon evidence: RT-PCR; upstream genes are on the opposite strand
Reference: Sekowska A, et al. (2001)

Promoters

Binding factor Regulation Location Absolute position Binding seq.(cis-element) Experimental evidence
SigA Promoter -55:+15 1425562..1425631 CCTTCTAAAAAAATCTTGAAATGATAGTCCATCATCATATATGGTTAAATGAAAAAAGTAAAGAAAAATT Sekowska A & Danchin A (2002): PE

Terminator

Terminator sequence Absolute position Position from stop codon Free energy [kcal/mol] Downstream of
CAACCGACCGTAATTCCATTGTGAAATGGGGCGCATTTTTTTCGCGCCGA
         >>>>>>>>>>>    <<<<<<<<<<
1424603..1424627
-552..-528
-11.2
ykrU
